SBML model, repository biomodels-net/path2models: RNA transport (part 2 of 2)

Organism: Homo sapiens
Annotated as: KEGG hsa03013, GO:0050658

Model of “RNA transport” in “Homo sapiens (human)”
RNA transport from the nucleus to the cytoplasm is fundamental for gene expression. The different RNA species that are produced in the nucleus are exported through the nuclear pore complexes (NPCs) via mobile export receptors. The majority of RNAs, such as tRNAs, rRNAs, and U snRNAs, are transported by specific export receptors, which belong to the karyopherin-beta family proteins. A feature of karyopherins is their regulation by the small GTPase Ran. However, general mRNA export is mechanistically different. Nuclear export of mRNAs is functionally coupled to different steps in gene expression processes, such as transcription, splicing, 3'-end formation and even translation.
Original Entry
KGML comment: “Creation date: Mar 2, 2011 11:51:02 +0900 (GMT+09:00)”
KGML version was: 0.71

- NUPL2: symbol qual_NUPL2; KEGG hsa:11097; GeneID 11097; Ensembl ENSG00000136243; UniProt O15504 NUP42; hgnc HGNC:17010. Original Kegg Entry Description for “NUPL2, CG1, NLP-1, NLP_1, hCG1”: nucleoporin like 2
- AAAS: symbol qual_AAAS; KEGG hsa:8086; GeneID 8086; OMIM:605378; Ensembl ENSG00000094914; UniProt Q9NRG9 AAAS; UniProt Q5JB47 AAAS; hgnc HGNC:13666. Original Kegg Entry Description for “AAAS, AAA, AAASb, ADRACALA, ADRACALIN, ALADIN, DKFZp586G1624”: achalasia, adrenocortical insufficiency, alacrimia
- PRMT5: symbol qual_PRMT5; KEGG hsa:10419; GeneID 10419; OMIM:604045; Ensembl ENSG00000100462; UniProt O14744 PRMT5; UniProt A8MZ91 PRMT5; hgnc HGNC:10894; EC 2.1.1.125. Original Kegg Entry Description for “PRMT5, HRMT1L5, IBP72, JBP1, SKB1, SKB1Hs”: protein arginine methyltransferase 5
- XPO5: symbol qual_XPO5; KEGG hsa:57510; GeneID 57510; OMIM:607845; Ensembl ENSG00000124571; UniProt Q9HAV4 XPO5; hgnc HGNC:17675. Original Kegg Entry Description for “XPO5, FLJ14239, FLJ32057, FLJ45606, KIAA1291, exp5”: exportin 5
- EEF1A: symbol qual_EEF1A; KEGG hsa:1915; KEGG hsa:1917; GeneID 1915; GeneID 1917; OMIM:130590; OMIM:602959; Ensembl ENSG00000156508; Ensembl ENSG00000101210. Original Kegg Entry Description for “EEF1A1, CCS-3, CCS3, EE1A1, EEF-1, EEF1A, EF-Tu, EF1A, FLJ25721, GRAF-1EF, HNGC:16303, LENG7, MGC102687, MGC131894, MGC16224, PTI1, eEF1A-1”: eukaryotic translation elongation factor 1 alpha 1 Description for “EEF1A2, EEF1AL, EF-1-alpha-2, EF1A, FLJ41696, HS1, STN, STNL”: eukaryotic translation elongation factor 1 alpha 2
- NMD3: symbol qual_NMD3; KEGG hsa:51068; GeneID 51068; OMIM:611021; Ensembl ENSG00000169251; UniProt Q96D46 NMD3; hgnc HGNC:24250. Original Kegg Entry Description for “NMD3, FLJ21053”: NMD3 homolog (S. cerevisiae)
- UPF1: symbol qual_UPF1; KEGG hsa:5976; GeneID 5976; OMIM:601430; Ensembl ENSG00000005007; UniProt Q92900 UPF1; hgnc HGNC:9962; EC 3.6.4.-. Original Kegg Entry Description for “UPF1, FLJ43809, FLJ46894, HUPF1, KIAA0221, NORF1, RENT1, pNORF1, smg-2”: UPF1 regulator of nonsense transcripts homolog (yeast)
- DDX39B: symbol qual_DDX39B; KEGG hsa:7919; GeneID 7919; OMIM:142560; Ensembl ENSG00000198563; UniProt Q13838 DDX39B; hgnc HGNC:13917; EC 3.6.4.13. Original Kegg Entry Description for “DDX39B, BAT1, D6S81E, UAP56”: DEAD (Asp-Glu-Ala-Asp) box polypeptide 39B (EC:3.6.4.13)
- WIBG: symbol qual_WIBG; KEGG hsa:84305; GeneID 84305; Ensembl ENSG00000170473; UniProt Q9BRP8 PYM1; hgnc HGNC:30258. Original Kegg Entry Description for “WIBG, MGC13064, PYM”: within bgcn homolog (Drosophila)
- EIF1: symbol qual_EIF1; KEGG hsa:10209; KEGG hsa:10289; KEGG hsa:1964; KEGG hsa:9086; GeneID 10209; GeneID 10289; GeneID 1964; GeneID 9086. Original Kegg Entry Description for “EIF1, A121, EIF-1, EIF1A, ISO1, SUI1”: eukaryotic translation initiation factor 1 Description for “EIF1B, GC20”: eukaryotic translation initiation factor 1B Description for “EIF1AX, EIF1A, EIF1AP1, EIF4C, eIF-1A, eIF-4C”: eukaryotic translation initiation factor 1A, X-linked Description for “EIF1AY”: eukaryotic translation initiation factor 1A, Y-linked
- EIF3: symbol qual_EIF3; KEGG hsa:3646; KEGG hsa:8661; KEGG hsa:8662; KEGG hsa:8663; KEGG hsa:8664; KEGG hsa:8665; KEGG hsa:8666; KEGG hsa:8667. Original Kegg Entry Description for “EIF3E, EIF3-P48, EIF3S6, INT6, eIF3-p46”: eukaryotic translation initiation factor 3, subunit E Description for “EIF3A, EIF3, EIF3S10, KIAA0139, P167, TIF32, eIF3-p170, eIF3-theta, p180, p185”: eukaryotic translation initiation factor 3, subunit A Description for “EIF3B, EIF3-ETA, EIF3-P110, EIF3-P116, EIF3S9, MGC104664, MGC131875, PRT1”: eukaryotic translation initiation factor 3, subunit B Description for “EIF3C, EIF3CL, EIF3S8, FLJ53378, FLJ54400, FLJ54404, FLJ55450, FLJ55750, FLJ78287, MGC189737, MGC189744, eIF3-p110”: eukaryotic translation initiation
- RNA polymerase: symbol qual_RNA_polymerase; KEGG hsa03020; GO:0000428. Original Kegg Entry RNA polymerase - Homo sapiens (human)
- TRNT1: symbol qual_TRNT1; KEGG hsa:51095; GeneID 51095; OMIM:612907; Ensembl ENSG00000072756; UniProt Q96Q11 TRNT1; hgnc HGNC:17341; EC 3.1.3.-; EC 3.1.4.-. Original Kegg Entry Description for “TRNT1, CCA1, MtCCA”: tRNA nucleotidyl transferase, CCA-adding, 1 (EC:2.7.7.72)
- RPP25: symbol qual_RPP25; KEGG hsa:10248; KEGG hsa:10556; KEGG hsa:10557; KEGG hsa:10775; KEGG hsa:10799; KEGG hsa:10940; KEGG hsa:11102; KEGG hsa:138716. Original Kegg Entry Description for “POP7, 0610037N12Rik, RPP2, RPP20”: processing of precursor 7, ribonuclease P/MRP subunit (S. cerevisiae) (EC:3.1.26.5) Description for “RPP30, FLJ38491, TSG15”: ribonuclease P/MRP 30kDa subunit (EC:3.1.26.5) Description for “RPP38”: ribonuclease P/MRP 38kDa subunit (EC:3.1.26.5) Description for “POP4, RPP29”: processing of precursor 4, ribonuclease P/MRP subunit (S. cerevisiae) (EC:3.1.26.5) Description for “RPP40, RNASEP1, bA428J1.3”: ribonuclease P/MRP 40kDa subunit (EC:3.1.26.5) Description for “POP1, KIAA0061, MGC17365”: processing of precursor 1, ribon
- ELAC: symbol qual_ELAC; KEGG hsa:55520; KEGG hsa:60528; GeneID 55520; GeneID 60528; OMIM:608079; OMIM:605367; Ensembl ENSG00000141642; Ensembl ENSG00000006744. Original Kegg Entry Description for “ELAC1, D29, FLJ59261”: elaC homolog 1 (E. coli) (EC:3.1.26.11) Description for “ELAC2, ELC2, FLJ10530, FLJ36693, FLJ42848, HPC2”: elaC homolog 2 (E. coli) (EC:3.1.26.11)
- THOC1: symbol qual_THOC1; KEGG hsa:9984; GeneID 9984; OMIM:606930; Ensembl ENSG00000079134; UniProt Q96FV9 THOC1; hgnc HGNC:19070. Original Kegg Entry Description for “THOC1, HPR1, P84, P84N5”: THO complex 1
- THOC2: symbol qual_THOC2; KEGG hsa:57187; GeneID 57187; OMIM:300395; Ensembl ENSG00000125676; UniProt Q8NI27 THOC2; hgnc HGNC:19073. Original Kegg Entry Description for “THOC2, CXorf3, THO2, dJ506G2.1, hTREX120”: THO complex 2
- THOC3: symbol qual_THOC3; KEGG hsa:84321; GeneID 84321; OMIM:606929; Ensembl ENSG00000051596; UniProt Q96J01 THOC3; hgnc HGNC:19072. Original Kegg Entry Description for “THOC3, MGC5469, TEX1”: THO complex 3
- THOC5: symbol qual_THOC5; KEGG hsa:8563; GeneID 8563; OMIM:612733; Ensembl ENSG00000100296; UniProt Q13769 THOC5; hgnc HGNC:19074. Original Kegg Entry Description for “THOC5, C22orf19, Fmip, PK1.3, fSAP79”: THO complex 5
- THOC6: symbol qual_THOC6; KEGG hsa:79228; GeneID 79228; Ensembl ENSG00000131652; UniProt Q86W42 THOC6; hgnc HGNC:28369. Original Kegg Entry Description for “THOC6, MGC2655, WDR58, fSAP35”: THO complex 6 homolog (Drosophila)
- THOC7: symbol qual_THOC7; KEGG hsa:80145; GeneID 80145; OMIM:611965; Ensembl ENSG00000163634; UniProt Q6I9Y2 THOC7; hgnc HGNC:29874. Original Kegg Entry Description for “THOC7, FLJ23445, NIF3L1BP1, fSAP24”: THO complex 7 homolog (Drosophila)
- PABPC: symbol qual_PABPC; KEGG hsa:132430; KEGG hsa:140886; KEGG hsa:26986; KEGG hsa:340529; KEGG hsa:5042; KEGG hsa:645974; KEGG hsa:80336; KEGG hsa:8761. Original Kegg Entry Description for “PABPC4L, DKFZp686J06116”: poly(A) binding protein, cytoplasmic 4-like Description for “PABPC5, FLJ51677, PABP5”: poly(A) binding protein, cytoplasmic 5 Description for “PABPC1, PAB1, PABP, PABP1, PABPC2, PABPL1”: poly(A) binding protein, cytoplasmic 1 Description for “PABPC1L2A, MGC168104, PABPC1L2B, RBM32A”: poly(A) binding protein, cytoplasmic 1-like 2A Description for “PABPC3, PABP3, PABPL3, tPABP”: poly(A) binding protein, cytoplasmic 3 Description for “PABPC1L2B, MGC168104, PABPC1L2A, RBM32B”: poly(A) binding protein, cytoplasmic 1-like 2B Description
- EIF2S: symbol qual_EIF2S; KEGG hsa:1965; KEGG hsa:1968; KEGG hsa:8894; GeneID 1965; GeneID 1968; GeneID 8894; OMIM:603907; OMIM:300161. Original Kegg Entry Description for “EIF2S1, EIF-2, EIF-2A, EIF-2alpha, EIF2, EIF2A”: eukaryotic translation initiation factor 2, subunit 1 alpha, 35kDa Description for “EIF2S3, EIF2, EIF2G, EIF2gamma, eIF-2gA”: eukaryotic translation initiation factor 2, subunit 3 gamma, 52kDa Description for “EIF2S2, DKFZp686L18198, EIF2, EIF2B, EIF2beta, MGC8508, PPP1R67”: eukaryotic translation initiation factor 2, subunit 2 beta, 38kDa
- PAIP1: symbol qual_PAIP1; KEGG hsa:10605; GeneID 10605; OMIM:605184; Ensembl ENSG00000172239; UniProt Q9H074 PAIP1; UniProt A6NKV8 PAIP1; hgnc HGNC:16945. Original Kegg Entry Description for “PAIP1, MGC12360”: poly(A) binding protein interacting protein 1
- EIF4A: symbol qual_EIF4A; KEGG hsa:1973; KEGG hsa:1974; GeneID 1973; GeneID 1974; OMIM:602641; OMIM:601102; Ensembl ENSG00000161960; Ensembl ENSG00000156976. Original Kegg Entry Description for “EIF4A1, DDX2A, EIF-4A, EIF4A, eIF-4A-I, eIF4A-I”: eukaryotic translation initiation factor 4A1 (EC:3.6.4.13) Description for “EIF4A2, BM-010, DDX2B, EIF4A, EIF4F, eIF-4A-II, eIF4A-II”: eukaryotic translation initiation factor 4A2 (EC:3.6.4.13)
- EIF4E: symbol qual_EIF4E; KEGG hsa:1977; KEGG hsa:253314; KEGG hsa:9470; GeneID 1977; GeneID 253314; GeneID 9470; OMIM:133440; OMIM:605895. Original Kegg Entry Description for “EIF4E, CBP, EIF4E1, EIF4EL1, EIF4F, MGC111573”: eukaryotic translation initiation factor 4E Description for “EIF4E1B, FLJ36951”: eukaryotic translation initiation factor 4E family member 1B Description for “EIF4E2, 4E-LP, 4EHP, EIF4EL3, IF4e”: eukaryotic translation initiation factor 4E family member 2
- EIF4G: symbol qual_EIF4G; KEGG hsa:1981; KEGG hsa:1982; KEGG hsa:8672; GeneID 1981; GeneID 1982; GeneID 8672; OMIM:600495; OMIM:602325. Original Kegg Entry Description for “EIF4G1, DKFZp686A1451, EIF-4G1, EIF4F, EIF4G, EIF4GI, P220, PARK18”: eukaryotic translation initiation factor 4 gamma, 1 Description for “EIF4G2, AAG1, DAP5, FLJ41344, NAT1, P97”: eukaryotic translation initiation factor 4 gamma, 2 Description for “EIF4G3, eIF-4G_3, eIF4G_3, eIF4GII”: eukaryotic translation initiation factor 4 gamma, 3
- EIF5: symbol qual_EIF5; KEGG hsa:1983; GeneID 1983; OMIM:601710; Ensembl ENSG00000100664; UniProt P55010 EIF5; hgnc HGNC:3299. Original Kegg Entry Description for “EIF5, EIF-5A”: eukaryotic translation initiation factor 5
- UPF2: symbol qual_UPF2; KEGG hsa:26019; GeneID 26019; OMIM:605529; Ensembl ENSG00000151461; UniProt Q9HAU5 UPF2; hgnc HGNC:17854. Original Kegg Entry Description for “UPF2, DKFZp434D222, HUPF2, KIAA1408, MGC138834, MGC138835, RENT2, smg-3”: UPF2 regulator of nonsense transcripts homolog (yeast)
- UPF3: symbol qual_UPF3; KEGG hsa:65109; KEGG hsa:65110; GeneID 65109; GeneID 65110; OMIM:300298; OMIM:605530; Ensembl ENSG00000125351; Ensembl ENSG00000169062. Original Kegg Entry Description for “UPF3B, HUPF3B, MRXS14, RENT3B, UPF3X”: UPF3 regulator of nonsense transcripts homolog B (yeast) Description for “UPF3A, FLJ35267, FLJ57970, HUPF3A, RENT3A, UPF3”: UPF3 regulator of nonsense transcripts homolog A (yeast)
- EIF4B: symbol qual_EIF4B; KEGG hsa:1975; GeneID 1975; OMIM:603928; Ensembl ENSG00000063046; UniProt P23588 EIF4B; hgnc HGNC:3285. Original Kegg Entry Description for “EIF4B, EIF-4B, PRO1843”: eukaryotic translation initiation factor 4B
- EIF4EBP1: symbol qual_EIF4EBP1; KEGG hsa:1978; GeneID 1978; OMIM:602223; Ensembl ENSG00000187840; UniProt Q13541 EIF4EBP1; hgnc HGNC:3288. Original Kegg Entry Description for “EIF4EBP1, 4E-BP1, 4EBP1, BP-1, MGC4316, PHAS-I”: eukaryotic translation initiation factor 4E binding protein 1
- TACC3: symbol qual_TACC3; KEGG hsa:10460; GeneID 10460; OMIM:605303; Ensembl ENSG00000013810; UniProt Q9Y6A5 TACC3; hgnc HGNC:11524. Original Kegg Entry Description for “TACC3, ERIC-1, ERIC1, MGC117382, MGC133242”: transforming, acidic coiled-coil containing protein 3
- tRNA(Met): symbol qual_tRNAMet; KEGG C01647. Original Kegg Entry tRNA(Met)
- GTP: symbol qual_GTP; KEGG C00044; CHEBI:15996. Original Kegg Entry Guanosine 5'-triphosphate All given names: GTP Guanosine 5'-triphosphate Formula: C10H16N5O14P3
- GDP: symbol qual_GDP; KEGG C00035; CHEBI:17552. Original Kegg Entry Guanosine diphosphate All given names: GDP Guanosine 5'-diphosphate Guanosine diphosphate Formula: C10H15N5O11P2
- EIF5B: symbol qual_EIF5B; KEGG hsa:9669; GeneID 9669; OMIM:606086; Ensembl ENSG00000158417; UniProt O60841 EIF5B; UniProt Q8N5A0; hgnc HGNC:30793. Original Kegg Entry Description for “EIF5B, DKFZp434I036, FLJ10524, IF2, KIAA0741”: eukaryotic translation initiation factor 5B
- EIF2B: symbol qual_EIF2B; KEGG hsa:1967; KEGG hsa:8890; KEGG hsa:8891; KEGG hsa:8892; KEGG hsa:8893; GeneID 1967; GeneID 8890; GeneID 8891. Original Kegg Entry Description for “EIF2B1, EIF2B, EIF2BA, MGC117409, MGC125868, MGC125869”: eukaryotic translation initiation factor 2B, subunit 1 alpha, 26kDa Description for “EIF2B4, DKFZp586J0119, EIF-2B, EIF2B, EIF2Bdelta”: eukaryotic translation initiation factor 2B, subunit 4 delta, 67kDa Description for “EIF2B3, EIF-2B, EIF2Bgamma”: eukaryotic translation initiation factor 2B, subunit 3 gamma, 58kDa Description for “EIF2B2, EIF-2Bbeta, EIF2B”: eukaryotic translation initiation factor 2B, subunit 2 beta, 39kDa Description for “EIF2B5, CACH, CLE, EIF-2B, EIF2Bepsilon, LVWM”: eukaryotic
- NUP35: symbol qual_NUP35; KEGG hsa:129401; GeneID 129401; OMIM:608140; Ensembl ENSG00000163002; UniProt Q8NFH5 NUP35; hgnc HGNC:29797. Original Kegg Entry Description for “NUP35, MP44, NP44, NUP53”: nucleoporin 35kDa
- Ribosome biogenesis in eukaryotes: symbol qual_Ribosome_biogenesis_in_eukaryotes; KEGG hsa03008. Original Kegg Entry Ribosome biogenesis in eukaryotes - Homo sapiens (human)

Logical rules
- XPOT: 
   inputs: RAN (regulates)
- XPO5: 
   inputs: RAN (regulates)
- EEF1A: 
   inputs: RAN (regulates)
- XPO1: 
   inputs: RAN (regulates)
- PHAX: 
   inputs: RAN (regulates)
- NCBP: 
   inputs: RAN (regulates)
- XPO1: 
   inputs: RAN (regulates)
- NMD3: 
   inputs: RAN (regulates)
- SNUPN: 
   inputs: KPNB1 (regulates)
- THOC2: 
   inputs: THOC1 (regulates)
- THOC5: 
   inputs: THOC1 (regulates)
- THOC6: 
   inputs: THOC1 (regulates)
- THOC7: 
   inputs: THOC1 (regulates)
- CASC3: 
   inputs: RBM8A (regulates)
- MAGOH: 
   inputs: RBM8A (regulates)
- EIF4A3: 
   inputs: RBM8A (regulates)
- PNN: 
   inputs: SAP18 (regulates)
- ACIN1: 
   inputs: SAP18 (regulates)
- RNPS1: 
   inputs: SAP18 (regulates)
- THOC4: 
   inputs: SAP18 (regulates)
- NXT: 
   inputs: NXF (regulates)
- UPF3: 
   inputs: UPF2 (regulates)
- UPF2: 
   inputs: UPF1 (regulates)
- EIF1: 
   inputs: EIF3 (regulates)
- EIF5: 
   inputs: EIF3 (regulates)
- EIF2S: 
   inputs: EIF3 (regulates)
- PAIP1: 
   inputs: PABPC (regulates)
- EIF4E: 
   inputs: EIF4G (regulates)
- EIF4A: 
   inputs: EIF4G (regulates)
- GEMIN4: 
   inputs: DDX20 (regulates)
- SMN: 
   inputs: DDX20 (regulates)
- GEMIN8: 
   inputs: DDX20 (regulates)
- GEMIN5: 
   inputs: DDX20 (regulates)
- GEMIN2: 
   inputs: DDX20 (regulates)
- GEMIN7: 
   inputs: DDX20 (regulates)
- GEMIN6: 
   inputs: DDX20 (regulates)
- STRAP: 
   inputs: DDX20 (regulates)
- NUP88: 
   inputs: NUP214 (regulates)
- SUMO: 
   inputs: UBE2I (regulates)
- RANBP2: 
   inputs: UBE2I (regulates)
- RANBP2: 
   inputs: SUMO (regulates)
- RANGAP1: 
   inputs: RANBP2 (regulates)
- NUPL1: 
   inputs: NUP62 (regulates)
- NUP54: 
   inputs: NUP62 (regulates)
- NUP205: 
   inputs: NUP93 (regulates)
- NUP188: 
   inputs: NUP93 (regulates)
- NUP35: 
   inputs: NUP155 (regulates)
- SENP2: 
   inputs: NUP153 (regulates)
- RAE1: 
   inputs: NUP98 (regulates)
- NUP160: 
   inputs: NUP37 (regulates)
- NUP85: 
   inputs: NUP37 (regulates)
- NUP43: 
   inputs: NUP37 (regulates)
- NUP133: 
   inputs: NUP37 (regulates)
- NUP98: 
   inputs: NUP37 (regulates)
- NUP107: 
   inputs: NUP37 (regulates)
- NUP133: 
   inputs: SEC13 (regulates)
- NUP107: 
   inputs: SEH1L (regulates)
- NUP98: 
   inputs: SEH1L (regulates)
- NUP98: 
   inputs: SEC13 (regulates)
- DDX39B: 
   inputs: THOC4 (regulates)
- THOC5: 
   inputs: THOC4 (regulates)
- RBM8A: 
   inputs: WIBG (regulates)
- EIF2S: 
   inputs: EIF2B (activates)
- EIF4A: 
   inputs: EIF4B (activates)
- EIF4A: 
   inputs: PAIP1 (regulates)
- MAGOH: 
   inputs: UPF3 (regulates)
- THOC5: 
   inputs: NXF (regulates)
- THOC4: 
   inputs: NXF (regulates)
- NXF: 
   inputs: RAE1 (regulates)
- NXF: 
   inputs: EIF4A3 (regulates)
- NXF: 
   inputs: NUPL2 (regulates)
- UPF3: 
   inputs: NXF (regulates)
- NUPL2: 
   inputs: XPO1 (regulates)
- NUP88: 
   inputs: XPO1 (regulates)
- NUP214: 
   inputs: XPO1 (regulates)
- NUPL2: 
   inputs: XPO1 (regulates)
- NUP214: 
   inputs: XPO1 (regulates)
- NUP88: 
   inputs: XPO1 (regulates)